disodium (R,R)-5-(2-((2-(3-chlorophenyl)-2-hydroxyethyl)-amino)propyl)-1,3-benzodioxole-2,3-dicarboxylate
Homo sapiens, Comparative Toxicogenomics Database, MeSH C076126

Effects on cell and tissue processes:
- disodium (R,R)-5-(2-((2-(3-chlorophenyl)-2-hydroxyethyl)-amino)propyl)-1,3-benzodioxole-2,3-dicarboxylate results in increased lipid catabolic process, in Adipocytes, White (PMID 10344530)
